(5E)-3-oxo-dodec-5-enoyl-CoA (cpd35098) in ModelSEED biochemistry

formula C33H50N7O18P3S, charge -4, mass 957.775; SMILES CCCCCC/C=C/CC(=O)CC(=O)SCCNC(=O)CCNC(=O)[C@H](O)C(C)(C)COP(=O)([O-])OP(=O)([O-])OC[C@H]1O[C@@H](n2cnc3c(N)ncnc32)[C@H](O)[C@@H]1OP(=O)([O-])[O-]; InChIKey VKLHSLOWDWGVGP-WOABMHMMSA-J

Synonyms: (5E)-3-oxo-dodecenoyl-CoA; 5-trans-3-oxo-dodecenoyl-CoA

MetaCyc CPD-15691

Formed in:
- NAD + (3R)-hydroxy-5-trans-dodecenoyl-CoA <=> NADH + H+ + (5E)-3-oxo-dodec-5-enoyl-CoA (rxn41075, EC 1.1.1.M19)
- Acetyl-CoA + (3E)-dec-3-enoyl-CoA <=> CoA + (5E)-3-oxo-dodec-5-enoyl-CoA (rxn42813)